EC 1.14.14.136: deoxysarpagine hydroxylase

Reaction catalysed:
- 10-deoxysarpagine + reduced [NADPH--hemoprotein reductase] + O2 = sarpagine + oxidized [NADPH--hemoprotein reductase] + H2O + H(+)
Other names: DOSH
Comments:
- A cytohrome P450 (heme-thiolate) protein isolated from the plant Rauvolfia serpentina.
- Formerly EC 1.14.13.91.
Class: Oxidoreductases (EC 1.-.-.-) > Acting on paired donors, with incorporation or reduction of molecular oxygen. The oxygen incorporated need not be derived from O2 (EC 1.14.-.-) > With reduced flavin or flavoprotein as one donor, and incorporation of one atom of oxygen (EC 1.14.14.-)
Rhea reactions: 10-deoxysarpagine + reduced [NADPH--hemoprotein reductase] + O2 = sarpagine + oxidized [NADPH--hemoprotein reductase] + H2O + H(+) (RHEA:14237)
